Organism: Homo sapiens

Regulation collected from pathway and interaction resources:
1. MAPK3 (Mitogen-activated protein kinase 3) activates [this gene product] [ACSN, BEL-Large-Corpus, HINT, HPRD, HPRD-phos, PhosphoNetworks, PhosphoPoint, PhosphoSite, SIGNOR, Wang, iPTMnet, phosphoELM; PMID 16079281, 18775330, 8226933, 8388392, 9604935, 11904305, 17889508, 14593115, 14744793, 16377629, 18199680, 19245816, 19318349, 20150555, 21097497, 21983342, 22266860, 28574228, 32205409, 32615164, 15212693]
2. EP300 (Histone acetyltransferase p300) acts on [this gene product] [BioGRID, HINT, HPRD, Lit-BM-17, Wang, iPTMnet; PMID 11030335, 31536933, 34252870, 10651903, 16478997, 17623675, 17906698, 22415975, 10362258, 11517158, 12200149, 16734381, 19062177, 23714681, 24530506]
3. MAPK1 (Mitogen-activated protein kinase 1) activates [this gene product] [ACSN, BEL-Large-Corpus, HINT, HPRD, HPRD-phos, PhosphoNetworks, PhosphoPoint, PhosphoSite, SIGNOR, Wang, dbPTM, iPTMnet, phosphoELM; PMID 16079281, 18775330, 8226933, 8388392, 9604935, 11904305, 17889508, 14593115, 14744793, 15212693, 19318349, 16377629]
4. ATM (Serine-protein kinase ATM) activates [this gene product] [HPRD, PhosphoSite, REACH, RLIMS-P, SIGNOR, SPIKE, Sparser, dbPTM, iPTMnet, phosphoELM; PMID 18171990, 22826432, 17609267, 18619531, 23046908, 23148884, 27156884, 28427500, 29144413, 29294106]
5. MAPK8 (Mitogen-activated protein kinase 8) activates [this gene product] [HPRD, NetworKIN, PhosphoSite, REACH, RLIMS-P, SIGNOR, SPIKE, Sparser, Wang, dbPTM, iPTMnet, phosphoELM; PMID 17570479, 18199680, 19245816, 21983342, 22266860, 25398907, 28831131]
6. PRKCZ (Protein kinase C zeta type) activates [this gene product] [BEL-Large-Corpus, BioGRID, HINT, InnateDB, PhosphoSite, SIGNOR, Sparser, iPTMnet; PMID 18258854, 16943418, 17049555, 19464346, 20953893, 27320013, 23148884]
7. RELA (Transcription factor p65) activates [this gene product] [BioGRID, HINT, HPRD, SIGNOR; PMID 12055073, 20861353, 20385359, 7933095, 10671503]
8. SMAD2 (SMAD family member 2) activates [this gene product] [ACSN, CancerCellMap, Cui2007, HPRD, NetPath, SPIKE, Wang; PMID 11013220, 10878024, 11114293, 12631740, 19558215]
9. SP3 (Transcription factor Sp3) activates [this gene product] [BioGRID, Cui2007, HINT, HPRD, Wang; PMID 10825178, 15247906, 12414801, 23825960, 9329821]
10. CDK1 (Cyclin-dependent kinase 1) activates [this gene product] [HINT, HPRD, PhosphoSite, REACH, SIGNOR, Sparser, iPTMnet, phosphoELM; PMID 22266860, 25398907, 20150555, 28831131]
11. MYC (Myc proto-oncogene protein) activates [this gene product] [BioGRID, Cui2007, HINT, HPRD, SPIKE, Wang; PMID 11274368, 15780936, 17418410, 16713569]
12. CDK2 (Cyclin-dependent kinase 2) activates [this gene product] [REACH, SIGNOR, Sparser; PMID 11598016, 19450264, 24382322]
13. NFYA (Nuclear transcription factor Y subunit alpha) activates [this gene product] [BioGRID, HINT, HPRD, MPPI, SIGNOR; PMID 10446910, 10393239, 12427542]
14. RNF4 (E3 ubiquitin-protein ligase RNF4) inhibits [this gene product] [BioGRID, SIGNOR; PMID 34550526, 35124373, 21983342]
15. DDX3X (ATP-dependent RNA helicase DDX3X) activates [this gene product] [InnateDB, SIGNOR; PMID 16818630, 33627125]
16. GSK3B (Glycogen synthase kinase-3 beta) acts on [this gene product] [PhosphoSite, RLIMS-P, iPTMnet; PMID 18239466, 19372209]
17. PTEN (Phosphatidylinositol 3,4,5-trisphosphate 3-phosphatase and dual-specificity protein phosphatase PTEN) inhibits [this gene product] [SIGNOR, SPIKE; PMID 21603612, 12804776]
18. RB1 (Retinoblastoma-associated protein) activates [this gene product] [HPRD, Wang; PMID 10850422, 7732011]
19. SGK1 (Serine/threonine-protein kinase Sgk1) activates [this gene product] [REACH, RLIMS-P, SIGNOR, Sparser; PMID 28358001, 32728395]
20. AKT1 (RAC-alpha serine/threonine-protein kinase) acts on [this gene product] [PhosphoSite, iPTMnet; PMID 22718198]
21. ATR (Serine/threonine-protein kinase ATR) activates [this gene product] [PhosphoSite, REACH, SPIKE, iPTMnet; PMID 18619531]
22. CCNA2+CDK2 complex activates [this gene product] [SIGNOR; PMID 11598016]
23. CCNB1+CDK1 complex activates [this gene product] [SIGNOR; PMID 20150555]
24. CSNK2A1 (Casein kinase II subunit alpha) inhibits [this gene product] [HPRD, PhosphoPoint, PhosphoSite, SIGNOR, iPTMnet, phosphoELM; PMID 9153193]
25. CSNK2A2 (Casein kinase II subunit alpha') acts on [this gene product] [HPRD, PhosphoPoint, PhosphoSite, phosphoELM; PMID 9153193]
26. E2F7 (Transcription factor E2F7) inhibits [this gene product] [SPIKE; PMID 21248772]
27. EEF1A1 (Elongation factor 1-alpha 1) activates [this gene product] [SIGNOR; PMID 37973952]
28. HSPB1 (Heat shock protein beta-1) activates [this gene product] [SPIKE; PMID 19656944]
29. MAPK11 (Mitogen-activated protein kinase 11) activates [this gene product] [SPIKE, Wang; PMID 17145710]
30. NFKB1+RELA complex activates [this gene product] [SIGNOR; PMID 10671503]
31. OGT (UDP-N-acetylglucosamine--peptide N-acetylglucosaminyltransferase 110 kDa subunit) acts on [this gene product] [HPRD, HPRD-phos; PMID 9343410]
32. PPP1CA (Serine/threonine-protein phosphatase PP1-alpha catalytic subunit) inhibits [this gene product] [SIGNOR; PMID 12684058]
33. PPP2CA (Serine/threonine-protein phosphatase 2A catalytic subunit alpha isoform) activates [this gene product] [SIGNOR; PMID 24382322]
34. PRKDC (DNA-dependent protein kinase catalytic subunit) acts on [this gene product] [HPRD, PhosphoPoint; PMID 8422676]
35. SMAD2+SMAD4 complex activates [this gene product] [SIGNOR; PMID 11013220]
36. TFAP4 (Transcription factor AP-4) activates [this gene product] [SIGNOR; PMID 19505873]
37. TXN (Thioredoxin) activates [this gene product] [SPIKE; PMID 19737086]
38. Signalling regulators without a cited paper, each acts on [this gene product]: DMPK [PhosphoPoint]; PRKCI [PhosphoSite]
39. Signalling regulators without a cited paper, each inhibits [this gene product]: HOXA7 [Wang]; TBPL2 [KEGG]
40. Signalling regulators without a cited paper, each activates [this gene product]: MAP3K1, MAPK10, MAPK12, MAPK13, MAPK9, NFATC1, PIK3CA, PIK3R1 [Wang]; MAPK14, SMO [Cui2007, Wang]; PRKACA [KEGG]
41. [this gene product] ([this gene product]) induces transcription of [this gene product] [ENCODE-proximal, ExTRI, FANTOM4, NTNU.Curated, TFactS, TRRD, DoRothEA confidence A; PMID 10329728, 10374837, 10669635, 10845904, 10847580, 10850422, 11118296, 11345900, 11348466, 11594561, 11683873, 12169688, 12502798, 12509426, 12706891, 12804776, 12888570, 12954631, 1336181, 14604767, 14608051, 15380450, 15541732, 15691879, 15731358, 15780936, 15790310, 15821099, 15854045, 16288017, 16617124, 16677608, 16715126, 16797880, 16806531, 16949047, 17085651, 17108117, 17203216, 17257588, 17597815, 17600309, 17823254, 18175117, 18194215, 18472212, 18509005, 18769160, 18843277, 19141126, 19164126, 19223508, 19244234, 19753117, 19994725, 20204374, 20971080, 21291420, 21441538, 21554857, 21604172, 21787586, 22030357, 22172574, 22227581, 22734486, 23018034, 23148884, 23209644, 24122978, 7896792, 8361761, 9154804, 9218479, 9261391, 9666093]
42. TP53 (Cellular tumor antigen p53) represses transcription of [this gene product] [ExTRI, NTNU.Curated; PMID 11118296, 11384995, 15790310, 15967108, 18419600, 18769160, 19244234, 19846904, 21611785, 7478550, 9865734]
43. TFAP2A (Transcription factor AP-2-alpha) induces transcription of [this gene product] [DoRothEA-A, ExTRI, HTRI, HTRIdb, JASPAR, RegNetwork, TRED, DoRothEA confidence A; PMID 12169688, 1634545, 18472212, 18996436, 9154804]
44. ESR1 (Estrogen receptor) induces transcription of [this gene product] [ExTRI, HOCOMOCO, RegNetwork, TRED, TRRUST, DoRothEA confidence A; PMID 15084343, 15691879, 19652226]
45. MYOD1 (Myoblast determination protein 1) represses transcription of [this gene product] [ExTRI, SIGNOR; PMID 10082523, 1662816, 9148896]
46. ATM (Serine-protein kinase ATM) represses transcription of [this gene product] [TRRUST; PMID 11466608, 12926986]
47. CDX2 (Homeobox protein CDX-2) induces transcription of [this gene product] [GEREDB, TRRUST, DoRothEA confidence D; PMID 16616718, 22580340]
48. ETS1 (Protein C-ets-1) induces transcription of [this gene product] [ExTRI, GEREDB, NTNU.Curated, PAZAR, DoRothEA confidence D; PMID 17656364, 7657162]
49. MYBL2 (Myb-related protein B) induces transcription of [this gene product] [ExTRI, TRRUST, DoRothEA confidence D; PMID 14613485, 15922873]
50. E2F1 (Transcription factor E2F1) induces transcription of [this gene product] [ORegAnno, DoRothEA confidence D; PMID 24755270]
51. E2F4 (Transcription factor E2F4) induces transcription of [this gene product] [DoRothEA-A, HTRIdb, PAZAR, RegNetwork, TRED, DoRothEA confidence A; PMID 17531812]
52. E2F7 (Transcription factor E2F7) represses transcription of [this gene product] [DoRothEA-A, ExTRI, HTRI, HTRIdb, NTNU.Curated, TFactS, DoRothEA confidence A; PMID 21248772]
53. ESRRA (Steroid hormone receptor ERR1) induces transcription of [this gene product] [ExTRI, FANTOM4, NTNU.Curated, DoRothEA confidence D; PMID 15670765]
54. HDAC1 (Histone deacetylase 1) represses transcription of [this gene product] [TRRUST; PMID 21636851]
55. HDAC2 (Histone deacetylase 2) represses transcription of [this gene product] [TRRUST; PMID 21636851]
56. HMGA1 (High mobility group protein HMG-I/HMG-Y) induces transcription of [this gene product] [TRRUST, DoRothEA confidence D; PMID 20335021]
57. NFATC1 (Nuclear factor of activated T-cells, cytoplasmic 1) represses transcription of [this gene product] [TRRUST, DoRothEA confidence D; PMID 21603612]
58. NKX2-1 (Homeobox protein Nkx-2.1) induces transcription of [this gene product] [TRRUST, DoRothEA confidence D; PMID 23995788]
59. RAD51 (DNA repair protein RAD51 homolog 1) induces transcription of [this gene product] [TRRUST; PMID 18769160]
60. RB1 (Retinoblastoma-associated protein) induces transcription of [this gene product] [TRRUST; PMID 7702750]
61. STAT3 (Signal transducer and activator of transcription 3) induces transcription of [this gene product] [ExTRI, GEREDB, NTNU.Curated; PMID 18769160]
62. STAT5A (Signal transducer and activator of transcription 5A) induces transcription of [this gene product] [TRRUST, DoRothEA confidence D; PMID 17922009]
63. TFDP1 (Transcription factor Dp-1) induces transcription of [this gene product] [ExTRI, NTNU.Curated; PMID 18769160]
64. VDR (Vitamin D3 receptor) induces transcription of [this gene product] [HTRI, HTRIdb, DoRothEA confidence D; PMID 15064717]
65. Transcription factors without a cited paper, each regulates transcription of [this gene product]: CEBPA [PAZAR, RegNetwork, TRED, DoRothEA confidence A]
66. hsa-miR-29b targets the mRNA of [this gene product] [miR2Disease, miRTarBase, miRecords, ncRDeathDB; PMID 19211935, 19913496, 20385359, 22297492, 23435408, 23190608]
67. hsa-miR-149 targets the mRNA of [this gene product] [miRTarBase; PMID 22819824, 22821729, 37252969]
68. hsa-miR-27a targets the mRNA of [this gene product] [miRTarBase; PMID 18006846, 20382698, 23918807]
69. hsa-miR-133a-3p targets the mRNA of [this gene product] [miRTarBase; PMID 22911796, 24613927]
70. hsa-miR-150 targets the mRNA of [this gene product] [miRTarBase; PMID 23604143, 28099946]
71. hsa-miR-200b-3p targets the mRNA of [this gene product] [miRTarBase, ncRDeathDB; PMID 23995857, 25639535]
72. hsa-miR-22-3p targets the mRNA of [this gene product] [miRTarBase; PMID 23529765, 27904693]
73. hsa-miR-24-3p targets the mRNA of [this gene product] [miRTarBase; PMID 25920448, 26922862]
74. hsa-miR-324-5p targets the mRNA of [this gene product] [miRTarBase; PMID 26177288, 32821159]
75. hsa-miR-335 targets the mRNA of [this gene product] [miRTarBase, ncRDeathDB; PMID 21618216, 23740614]
76. hsa-miR-7-5p targets the mRNA of [this gene product] [miRTarBase; PMID 32402941, 37232358]
77. hsa-miR-1-3p targets the mRNA of [this gene product] [miRTarBase; PMID 22911796]
78. hsa-miR-129 targets the mRNA of [this gene product] [miRTarBase; PMID 24358111]
79. hsa-miR-1296-5p targets the mRNA of [this gene product] [miRTarBase; PMID 32922078]
80. hsa-miR-133b targets the mRNA of [this gene product] [miRTarBase; PMID 24613927]
81. hsa-miR-145 targets the mRNA of [this gene product] [miRTarBase; PMID 24613927]
82. hsa-miR-199a* targets the mRNA of [this gene product] [miRTarBase; PMID 34249593]
83. hsa-miR-199a-5p targets the mRNA of [this gene product] [miRTarBase; PMID 33276722]
84. hsa-miR-200b* targets the mRNA of [this gene product] [ncRDeathDB; PMID 25639535]
85. hsa-miR-200c targets the mRNA of [this gene product] [miRTarBase; PMID 23995857]
86. hsa-miR-21 targets the mRNA of [this gene product] [miRTarBase; PMID 22034194]
87. hsa-miR-218 targets the mRNA of [this gene product] [miRTarBase, miRecords; PMID 19913496]
88. hsa-miR-223-3p targets the mRNA of [this gene product] [miRTarBase; PMID 24324762]
89. hsa-miR-29b-1-5p targets the mRNA of [this gene product] [ncRDeathDB; PMID 23190608]
90. hsa-miR-29b-2* targets the mRNA of [this gene product] [ncRDeathDB; PMID 23190608]
91. hsa-miR-320a-3p targets the mRNA of [this gene product] [ncRDeathDB; PMID 25728840]
92. hsa-miR-330 targets the mRNA of [this gene product] [miRTarBase; PMID 23670210]
93. hsa-miR-331 targets the mRNA of [this gene product] [miRTarBase; PMID 32621650]
94. hsa-miR-335* targets the mRNA of [this gene product] [ncRDeathDB; PMID 23740614]
95. hsa-miR-33a-5p targets the mRNA of [this gene product] [miRTarBase; PMID 23740614]
96. hsa-miR-375-3p targets the mRNA of [this gene product] [ncRDeathDB; PMID 22606351]
97. hsa-miR-429 targets the mRNA of [this gene product] [ncRDeathDB; PMID 23999873]
98. hsa-miR-527 targets the mRNA of [this gene product] [miRTarBase; PMID 33472586]
99. hsa-miR-548b-3p targets the mRNA of [this gene product] [miRTarBase; PMID 31452716]
100. hsa-miR-711 targets the mRNA of [this gene product] [miRTarBase; PMID 23633075]
101. hsa-miR-92a-3p targets the mRNA of [this gene product] [miRTarBase; PMID 31564246]
102. TINCR acts on [this gene product] [ncRDeathDB; PMID 25728677]
103. Phosphorylation at Ser42 by AKT1 [PhosphoSite]
104. Phosphorylation at Ser56 by ATM [HPRD, PhosphoSite, REACH, RLIMS-P, phosphoELM; PMID 17609267]
105. Dephosphorylation at Ser59 by PPP2CA [SIGNOR; PMID 24382322]
106. Phosphorylation at Ser59 by CDK2 [REACH, SIGNOR, Sparser; PMID 11598016, 19450264, 24382322]; MAPK1 [HPRD, PhosphoNetworks, PhosphoSite, SIGNOR, phosphoELM; PMID 11904305, 19318349]; MAPK3 [HPRD, PhosphoNetworks, PhosphoSite, SIGNOR, phosphoELM; PMID 19318349]; PPP2CA [SIGNOR; PMID 24382322]; CCNA2 [SIGNOR; PMID 11598016]; PRKCI [PhosphoSite]
107. Phosphorylation at Ser101 by ATM [PhosphoSite, REACH, RLIMS-P, SIGNOR, Sparser, dbPTM; PMID 17609267, 18171990, 18619531, 23046908, 23148884, 27156884, 29144413, 29294106]; ATR [PhosphoSite, REACH; PMID 18619531]
108. Phosphorylation at Thr278 by MAPK8 [PhosphoSite, REACH, SIGNOR, Sparser, dbPTM; PMID 19245816, 21983342, 22266860]
109. Phosphorylation at Thr453 by MAPK3 [BEL-Large-Corpus, HPRD, KEA, PhosphoNetworks, PhosphoSite, SIGNOR, phosphoELM; PMID 11904305, 14593115, 14744793, 15212693]; MAPK1 [BEL-Large-Corpus, HPRD, KEA, PhosphoNetworks, PhosphoSite, SIGNOR, phosphoELM; PMID 11904305, 14593115, 14744793, 15212693]
110. Glycosylation at Ser491 by OGT [HPRD; PMID 9343410]
111. Phosphorylation at Thr579 by CSNK2A1 [HPRD, KEA, SIGNOR, phosphoELM; PMID 9153193]; CSNK2A2 [HPRD, KEA, phosphoELM; PMID 9153193]
112. Phosphorylation at Ser641 by PRKCZ [PhosphoSite, SIGNOR; PMID 16943418, 19464346]
113. Phosphorylation at Thr668 by PRKCZ [BEL-Large-Corpus, PhosphoSite, SIGNOR, Sparser; PMID 18258854, 23148884]
114. Phosphorylation at Ser670 by PRKCZ [BEL-Large-Corpus, PhosphoSite, SIGNOR, Sparser; PMID 18258854, 23148884]
115. Phosphorylation at Thr679 by AKT1 [PhosphoSite]
116. Phosphorylation at Thr681 by PRKCZ [BEL-Large-Corpus, PhosphoSite, SIGNOR, Sparser; PMID 18258854, 23148884]
117. Phosphorylation at Ser698 by AKT1 [PhosphoSite]
118. Phosphorylation at Ser702 by PRKCZ [PhosphoSite]
119. Phosphorylation at Ser720 by CDK1 [PhosphoSite, REACH, Sparser; PMID 25398907]
120. Phosphorylation at Thr723 by CDK1 [PhosphoSite, REACH, Sparser; PMID 25398907]
121. Phosphorylation at Ser728 by GSK3B [PhosphoSite, RLIMS-P; PMID 19372209]
122. Phosphorylation at Ser732 by GSK3B [PhosphoSite]
123. Phosphorylation at Thr737 by CDK1 [PhosphoSite, REACH, Sparser; PMID 25398907]
124. Phosphorylation at Thr739 by MAPK8 [HPRD, PhosphoSite, REACH, RLIMS-P, SIGNOR, Sparser, phosphoELM; PMID 18199680, 19245816, 21983342, 22266860, 25398907, 28831131]; MAPK1 [BEL-Large-Corpus, HPRD, KEA, PhosphoNetworks, PhosphoSite, SIGNOR, dbPTM, phosphoELM; PMID 11904305, 14593115, 14744793, 15212693, 16377629]; CDK1 [HPRD, PhosphoSite, REACH, SIGNOR, Sparser, phosphoELM; PMID 20150555, 22266860, 25398907, 28831131]; CCNB1 [HPRD, PhosphoSite, REACH, SIGNOR, Sparser, phosphoELM; PMID 20150555, 22266860, 25398907, 28831131]; MAPK3 [HPRD, KEA, PhosphoNetworks, PhosphoSite, SIGNOR, phosphoELM; PMID 11904305, 14593115, 14744793]
125. Binding partners, no direction known: AATF [HPRD, SPIKE; PMID 12847090]; ABL1 [DOMINO, SPIKE; PMID 17474147]; AR [BioGRID, CancerCellMap, Cui2007, HPRD, NetPath, SPIKE, Wang; PMID 15661808, 17984071, 10809237, 9535906]; ARNT [SPIKE, Wang; PMID 10471301]; ATF7IP [HINT, HPRD; PMID 10976766, 15691849, 16314315, 19106100]; BCOR [HPRD, Lit-BM-17; PMID 15878880]; BNIP3L [KEGG]; BRCA1 [HPRD, SPIKE; PMID 10720440, 14710355, 16713569]; CCNA2 [BioGRID, HINT; PMID 11598016, 16575904, 11237594]; CEBPB [BioGRID, HPRD; PMID 12847250]; CPN1 [KEGG]; CREBBP [BioGRID, Wang; PMID 25294805]; CRK [DOMINO, SPIKE; PMID 17474147]; CYP11B1 [KEGG]; DVL1 [Cui2007, Wang]; E2F2 [HPRD, MPPI; PMID 8657141, 8657142, 9694791]; E2F3 [HPRD, MPPI; PMID 8657141]; EGR1 [HINT, HPRD, SPIKE; PMID 19374776, 20121949, 12569082]; ESR1 [BioGRID, HINT, HPRD; PMID 15084343, 17656465, 10681512, 15705965, 16439465, 9328340, 9611253, 10446910, 15637147]; ESR2 [HPRD, MPPI; PMID 10681512]; ETS1 [CancerCellMap, HPRD, NetPath, SPIKE, Wang; PMID 15001984, 10942775]; FHL2 [DIP, HINT; PMID 16624878, 33961781]; FOXM1 [SPIKE, Wang; PMID 17141659]; FYN [DOMINO, SPIKE; PMID 17474147]; GABPA [DOMINO, HPRD, SPIKE; PMID 11237613]; GATA4 [BioGRID, HINT; PMID 21184844, 14988427]; HCFC1 [HINT, HPRD, IntAct, SPIKE; PMID 10976766, 12670868, 16713569]; HDAC1 [BioGRID, HINT, HPRD, Lit-BM-17, SPIKE; PMID 15155736, 18948152, 20385359, 21636851, 12665570, 12847090, 16121030, 18003922, 11896613, 11909966, 10409740, 11517158, 12091390, 12176973, 12200149, 15528196, 15557281, 15713621, 15722551, 16478997, 16734381, 17894944, 17906119, 18059533, 18850004, 19062177, 20072153, 16713569]; HDAC2 [HPRD, SPIKE, Wang; PMID 12151407, 16713569]; HIF1A [DOMINO, HINT, HPRD, InnateDB, SPIKE, Wang; PMID 17024177, 12228247, 15780936, 17418410]
126. Binding partners, no direction known: HIF1AN [KEGG]; HMGA1 [HINT, HPRD, InnateDB, SPIKE; PMID 12665574, 22745191]; HNF4A [BioGRID, HPRD, SPIKE; PMID 15651981, 38375778, 19115260, 16713569]; HTT [HINT, HPRD, Lit-BM-17, SPIKE; PMID 11839795, 11988536, 16713569]; JUN [BioGRID, CancerCellMap, HINT, HPRD, NetPath, SPIKE, Wang; PMID 10506225, 10973489, 17215518, 16713569]; KLF10 [BioGRID, HINT, HPRD; PMID 15087465, 10976766]; KLF4 [BioGRID, HPRD, SPIKE; PMID 9651398, 12034813, 16713569]; KLF6 [BioGRID, HPRD; PMID 22169644, 24130502, 12433697]; MEF2C [HPRD, Lit-BM-17; PMID 9748305]; MSX1 [HPRD, SPIKE; PMID 10215616, 16713569]; MYOD1 [HPRD, SPIKE; PMID 10082523, 16713569]; NCEH1 [KEGG]; NCK1 [DOMINO, SPIKE; PMID 17474147]; NCOA2 [Cui2007, Wang]; NCOR1 [HPRD, Lit-BM-17; PMID 15878880]; NCOR2 [HPRD, Lit-BM-17; PMID 15878880]; NFYC [SPIKE; PMID 20936779]; NR2F1 [BioGRID, HINT, HPRD; PMID 9388268, 15849318]; NR5A1 [HPRD, Lit-BM-17; PMID 10919277]; PER3 [HPRD, SPIKE; PMID 7622044, 15523643, 16623715]; PML [HINT, HPRD, SPIKE; PMID 24728382, 9819401, 16713569]; POU2F1 [HINT, HPRD, IntAct, Lit-BM-17, SPIKE; PMID 10976766, 19070619, 8668525, 9525610, 16713569]; PRKCD [BioGRID, NetPath, SPIKE; PMID 22496486, 19169273]; PSMC5 [HINT, HPRD, SPIKE; PMID 10816420, 18572193, 16713569]; RARA [HINT, HPRD, MPPI, SPIKE; PMID 10361124, 19401466, 16713569]; RBBP4 [HPRD, SPIKE; PMID 12091390, 12943729, 16713569]; RXRA [HPRD, SPIKE; PMID 10361124, 10393239, 16713569]; SHC1 [HPRD, SPIKE; PMID 7933095, 16713569]; SMAD3 [ACSN, BioGRID, Cui2007, HPRD, NetPath, SPIKE, Wang; PMID 11013220, 11432852, 10878024, 11114293, 16714330]; SMAD4 [CancerCellMap, Cui2007, HINT, HPRD, NetPath, SPIKE, Wang; PMID 10878024, 11114293, 21297662, 16714330]
127. Binding partners, no direction known: SMARCA4 [BioGRID, HINT; PMID 15317818, 20969766, 11018012]; [this gene product] [HINT, HPRD, NetPath; PMID 10393239, 9343410, 11585914, 2512012, 15001984, 19169273]; SRC [DOMINO, SPIKE; PMID 17474147]; SREBF2 [HINT, HPRD, IntAct, Lit-BM-17, SPIKE; PMID 10976766, 20936779, 16713569]; STAT3 [BioGRID, HINT, IntAct, Lit-BM-17, NetPath; PMID 16931573, 21184768, 24396070, 17471507]; TAF4 [BioGRID, HPRD, Lit-BM-17; PMID 9742090, 11988536]; TAL1 [HPRD, Lit-BM-17; PMID 12239153]; TBP [HINT, HPRD, Lit-BM-17; PMID 12753906, 25363021]; TFAP2A [BioGRID, HINT, Lit-BM-17; PMID 22182699, 15705965, 19074833]; TP53 [BioGRID, HINT, HPRD, SPIKE, Wang; PMID 15574328, 23650532, 8463313, 9492043, 9685344, 11384995, 12665570, 15674334, 15710382, 15790310, 19846904, 21831840, 14710355, 16713569]; YY1 [BioGRID, DIP, HPRD; PMID 21335086, 8327494, 9278494]; ZBTB16 [HINT, HPRD, MPPI; PMID 9819401, 12004059]; ZBTB17 [KEGG, Wang]; ZBTB7A [BioGRID, HPRD; PMID 18368381, 33051436, 12004059]

Intercellular roles and location: intracellular
SIGNOR pathways: Acute Myeloid Leukemia
NetPath pathways: Advanced glycation end-products (AGE/RAGE); Androgen receptor (AR); Corticotropin-releasing hormone (CRH); Epidermal growth factor receptor (EGFR); Fibroblast growth factor-1 (FGF1); Gastrin; Leptin; Transforming growth factor beta (TGF-beta) receptor

Target: SP1
Identifier: P08047
Protein name: Transcription factor Sp1